Molecular Strategies to Target Protein Aggregation in Huntington’s Disease
Molecular Strategies to Target Protein Aggregation in Huntington’s Disease. Olga D. Jarosińska, et al. Front Mol Biosci. 2021;8:769184. PMC8636123, F6

Potential mHTT protein degradation approaches using the autophagy-lysosomal pathway. (A) Schematic overview of the autophagy-lysosomal pathway. Lunate-shaped phagophore membrane (blue) forms, and as it elongates it engulfs proteins and organelles (light and dark brown) destined for degradation. The phagophore closes off and becomes an autophagosome vesicle. The autophagosome fuses with the lysosome (dark blue), and the lysosomal enzymes (light blue) degrade the proteins and organelles inside. The same elements are relevant in (B,C), but are not shown in figures. (B) Schematic of an autophagosome-tethering compound (ATTEC) targeting cytoplasmic mHTT for degradation. ATTEC (orange) binds to mHTT (brown), and tethers mHTT to LC3 autophagy protein (green). This leads to mHTT being engulfed into the autophagosome (blue). Upon the fusion with the lysosome (dark blue), mHTT is degraded by the lysosomal enzymes (light blue). (C) Schematic of an autophagy-targeting chimera (AUTAC) targeting mHTT for degradation. AUTAC attaches to mHTT (brown) via the protein binding domain (yellow). The guanine derivative domain of AUTAC (dark green) is recognized by E3 ubiquitin ligase (dark blue), and close proximity to mHTT, induces mHTT ubiquitination. Multiple rounds of ubiquitination lead to K63 polyubiquitination (pink) of mHTT. The polyubiquitination is recognized by an autophagy reporter p62 (light green), which then tethers mHTT to the phagophore and autophagosome via LC3 (green). Upon fusion with the lysosome (dark blue), mHTT in the phagosome is degraded by the lysosomal enzymes (light blue).
